Type: protein
Organism: Homo sapiens

Targets:
1. [this protein] up-regulates the activity of Cullin 1-RBX1-Skp1 (complex) by binding. PMID 30026574
2. [this protein] up-regulates the activity of SCF-FBW7 (complex) by binding. PMID 15145941
3. [this protein] destabilizes CRBN by binding. PMID 30026574
4. [this protein] destabilizes DLGAP5 by binding. PMID 15145941
5. [this protein] destabilizes WDR62 by ubiquitination; target modified by phosphorylation:Thr1053. PMID 30566428

Regulator: FBXO7
Identifier: Q9Y3I1
Protein name: F-box only protein 7